Structure and biogenesis of extracellular vesicles
Extracellular vesicles as regulators of chemotherapy resistance in oral squamous cell carcinoma. Shijing Pan, et al. Discov Oncol. 2026 Dec;17(NA). PMC13247003, F2

Structure and biogenesis of extracellular vesicles. A Schematic of exosome structure showing diameter (50–100 nm), membrane components (cholesterol, phospholipids), and characteristic markers (CD63, CD81, CD9, annexin). B EV biogenesis pathways: exosomes form through the endosomal pathway (early endosomes to multivesicular bodies), microvesicles bud from plasma membrane, and apoptotic bodies are released from apoptotic cells. EVs, extracellular vesicles; MHC, major histocompatibility complex

Candidate Homo sapiens genes, from OCR of the figure and alias matching: CD63, CD81, CD9
